Organism: Homo sapiens

Receptors in cell-cell communication lists:
1. CD4 (T-cell surface glycoprotein CD4): listed by CellTalkDB, EMBRACE (via LIANA), LIANA consensus, LRdb, NicheNet v2, OmniPath ligrecextra, Ramilowski 2015, iTALK; putative; PMID 32196115
2. PLSCR4 (Phospholipid scramblase 4): listed by Baccin 2019 (via LIANA), CellTalkDB, ConnectomeDB2025, ICELLNET v2, LIANA consensus, NicheNet v2, connectomeDB2020; secreted ligand; PMID 19333378
3. PLSCR1 (Phospholipid scramblase 1): listed by Baccin 2019 (via LIANA), ConnectomeDB2025, ICELLNET v2, LIANA consensus, connectomeDB2020; secreted ligand; PMID 19333378
4. ANXA2 (Annexin A2): listed by ConnectomeDB2025; PMID 15545357, 21641406

Ligand: SLPI
Protein name: Antileukoproteinase